Biomaterial engineering strategies for B cell immunity modulations
Biomaterial engineering strategies for B cell immunity modulations. Ali Zareein, et al. Biomater Sci. 2024 Apr 16;12(8):1981-2006. PMC11019864, F2

Overview of B cell-targeted antigen delivery strategies. (A) Albumin-binding amph-vaccine accumulates in dLN by albumin hitchhiking. (B) Intranasally delivered amph-vaccines are transported to the nasal associated lymphoid tissue (NALT) through a mucosal epithelial layer mediated by neonatal Fc receptor (FcRn). (C) Highly glycosylated self-assembled HIV nanoparticle antigens activate the mannose-binding lectin (MBL) complement pathway and are acquired by SSM cells from the subcapsular sinus (SCS) for antigen delivery to the B cell follicles. (D) Two-stage nanoparticles accumulate at the SCS (left), and release small-molecule drug to the B cell follicle as the linkers degrade at predetermined kinetics (right). (E) When antigens are administered with CL-lipo or SMNP(left), the SSM barrier cells are depleted and antigens are accumulated in the B cell follicles (right).

Automatic matches of the figure's words to Homo sapiens gene names (unchecked): FCGRT, TWIST1, NALT1, MBL2, MBL3P, CMD1B, SMNP
